EC 4.4.1.11: methionine gamma-lyase (BRENDA) (part 5 of 5)
Reaction: L-methionine + H2O = methanethiol + NH3 + 2-oxobutanoate

Kuznetsov, N.A.; Faleev, N.G.; Kuznetsova, A.A.; Morozova, E.A.; Revtovich, S.V.; Anufrieva, N.V.; Nikulin, A.D.; Fedorova, O.S.; Demidkina, T.V. Pre-steady-state kinetic and structural analysis of interaction of methionine gamma-lyase from Citrobacter freundii with inhibitors (2015), J. Biol. Chem., 290, 671-681 .
Organisms: Citrobacter freundii
Protein: megL (Q84AR1)
Substrates and products: L-alanine -> ?; L-norvaline -> ?; enzyme catalyzes the exchange of both Calpha-protons of glycine with high stereospecificity for pro-R-proton. The reaction mechanism includes ketimine intermediate formation
Cofactors: pyridoxal 5'-phosphate
Inhibitors (-): L-Cycloserine (inactivation by L-cycloserine is completely reversed by dialysis against potassium phosphate buffer (pH 8.0), containing 0.5 mM PLP and 5 mM dithiothreitol)
Crystal structure: in complex with cycloserine

Kudou, D.; Yasuda, E.; Hirai, Y.; Tamura, T.; Inagaki, K. Molecular cloning and characterization of L-methionine gamma-lyase from Streptomyces avermitilis (2015), J. Biosci. Bioeng., 120, 380-383 .
Organisms: Streptomyces avermitilis, Streptomyces avermitilis DSM 46492
Protein: mgl (Q826W3) [Streptomyces avermitilis, Streptomyces avermitilis DSM 46492]
Substrates and products: L-cysteine + H2O -> sulfide + NH3 + pyruvate [Streptomyces avermitilis, Streptomyces avermitilis DSM 46492]; L-homocysteine + H2O -> sulfide + NH3 + 2-oxobutanoate [Streptomyces avermitilis, Streptomyces avermitilis DSM 46492]; L-methionine + H2O -> methanethiol + NH3 + 2-oxobutanoate [Streptomyces avermitilis, Streptomyces avermitilis DSM 46492]
Cofactors: pyridoxal 5'-phosphate [Streptomyces avermitilis]
KM: 0.2 mM for L-cysteine (pH 8.0, 37°C) [Streptomyces avermitilis]; 1.6 mM for L-methionine (pH 8.0, 37°C) [Streptomyces avermitilis]; 1.78 mM for L-homocysteine (pH 8.0, 37°C) [Streptomyces avermitilis]
kcat: 0.03 s-1 for L-cysteine (pH 8.0, 37°C) [Streptomyces avermitilis]; 1.7 s-1 for L-homocysteine (pH 8.0, 37°C) [Streptomyces avermitilis]; 2.9 s-1 for L-methionine (pH 8.0, 37°C) [Streptomyces avermitilis]
kcat/KM: 0.15 mM-1 s-1 for L-cysteine (pH 8.0, 37°C) [Streptomyces avermitilis]; 0.94 mM-1 s-1 for L-homocysteine (pH 8.0, 37°C) [Streptomyces avermitilis]; 1.81 mM-1 s-1 for L-methionine (pH 8.0, 37°C) [Streptomyces avermitilis]
Subunits: x * 42994, calculated from sequence [Streptomyces avermitilis]
Cloning: expression in Escherichia coli [Streptomyces avermitilis]
Purification: recombinant protein [Streptomyces avermitilis]
Names used: sav7062 [Streptomyces avermitilis]

Huang, K.Y.; Hu, H.Y.; Tang, Y.L.; Xia, F.G.; Luo, X.Q.; Liu, J.Z. High-level expression, purification and large-scale production of L-methionine gamma-lyase from Idiomarina as a novel anti-leukemic drug (2015), Mar. Drugs, 13, 5492-5507 .
Organisms: Idiomarina sp.
Substrates and products: L-methionine + H2O -> methanethiol + NH3 + 2-oxobutanoate
Specific activity: 108 µmol/min/mg (pH not specified in the publication, temperature not specified in the publication)
Subunits: x * 46000, SDS-PAGE
Cloning: expression in Escherichia coli
Purification: recombinant protein
Application: medicine (the enzyme significantly inhibits proliferation of leukemia cell lines and induces cellular apoptosis)

Sato, D.; Shiba, T.; Yunoto, S.; Furutani, K.; Fukumoto, M.; Kudou, D.; Tamura, T.; Inagaki, K.; Harada, S. Structural and mechanistic insights into homocysteine degradation by a mutant of methionine gamma-lyase based on substrate-assisted catalysis (2017), Protein Sci., 26, 1224-1230 .
Organisms: Pseudomonas putida
Protein: mdeA (P13254)
Cofactors: pyridoxal 5'-phosphate
Variants: C116H (mutation renders the enzyme inactive towards L-methionine, but activity is restored when the substrate is homocysteine due to substrate-assisted catalysis)
Crystal structure: in mutant C116H a loop structure (Ala51-Asn64) in the adjacent subunit of the catalytic dimer cannot approach the cofactor pyridoxal 5'-phosphate because His116 disrupts the interaction of Asp241 with Lys240, and the liberated side chain of Lys240 causes steric hindrance with this loop
Names used: MdeA

Cao, H.; Tan, K.; Wang, F.; Bigelow, L.; Yennamalli, R.; Jedrzejczak, R.; Babnigg, G.; Bingman, C.; Joachimiak, A.; Kharel, M.; Singh, S.; Thorson, J.; Phillips, G.J. Structural dynamics of a methionine gamma-lyase for calicheamicin biosynthesis Rotation of the conserved tyrosine stacking with pyridoxal phosphate (2016), Struct. Dyn., 3, 034702 .
Organisms: Micromonospora echinospora
Protein: calE6 (Q8KNG3)
Crystal structure: in complex with 2-(N-morpholino)ethanesulfonic acid, to 2.1 A resolution. The ligand induces rotation of residue Tyr100, which stacks with PLP
Names used: CalE6